EC 6.1.1.20: phenylalanine-tRNA ligase (BRENDA) (part 6 of 9)
Reaction: ATP + L-phenylalanine + tRNAPhe = AMP + diphosphate + L-phenylalanyl-tRNAPhe

KM:
- Km value for aminoacylation of tRNAPhe-C-C-A or tRNAPhe-C-C-A(3'NH2) with various amino acids; Saccharomyces cerevisiae [Freist 1996]
- Km-value for tRNA mutants; Thermus thermophilus [Moor 1995]
- Km-values for mutant yeast tRNAPhe transcripts; Homo sapiens, Saccharomyces cerevisiae [Nazarenko 1992, Sampson 1992]
- aminoacylation kinetics with Phe and Tyr; Escherichia coli [Ling 2007]
- full-length PheRSA294G and truncated mutant PheRSDELTAB2A294G show comparable kinetics for in vitro aminoacylation, kinetics, overview; Escherichia coli [Roy 2006]
- kinetics, binding energies in the active conformation; Thermus thermophilus [Kekenes-Huskey 2003]
- negative cooperativity exists in the binding of all substrates; Thermus thermophilus [Ankilova 1988]
- 0.000066 mM for tRNAPhe; Homo sapiens [Zakharova 1990]
- 0.0001 mM for tRNAPhe (recombinant heterodimer, pH 8.0, 25°C); Homo sapiens [Moor 2002]
- 0.00011 mM for tRNAPhe (recombinant His-tagged heterodimer, pH 8.0, 25°C); Homo sapiens [Moor 2002]
- 0.00012 mM for tRNAPhe (substrate from yeast, , aminoacylation); Saccharomyces cerevisiae [Gabius 1982c]
- 0.00016 mM for (s-pA)tRNAPhe; Homo sapiens [Vasileva 2009]
- 0.00016 mM for tRNAPhe; Homo sapiens [Vasileva 2009]
- 0.00017 mM for (s-pG)tRNAPhe; Homo sapiens [Vasileva 2009]
- 0.00017 mM for tRNAPhe (substrate from yeast); Saccharomyces cerevisiae [Khvorova 1992]
- 0.0002 mM for tRNAPhe (substrate from calf liver, , cytoplasmic, aminoacylation); Saccharomyces cerevisiae [Gabius 1982c]
- 0.00036 mM for tRNAPhe (mutant enzyme T210M, at pH 8.5 and 37°C); Homo sapiens [Kartvelishvili 2017]
- 0.00042 mM for tRNAPhe (cytoplasmic enzyme, aminoacylation); Gallus gallus [Gabius 1982c]
- 0.00042 mM for tRNAPhe (mitochondrial enzyme, calf liver tRNAPhe); Saccharomyces cerevisiae [Gabius 1982c]
- 0.00045 mM for Phe; Glycine max [Swamy 1980]
- 0.00048 mM for L-phenylalanine (pH 7.8, 60°C); Saccharolobus solfataricus [Lombardo 2002]
- 0.00052 mM for tRNAPhe (substrate from calf liver, , mitochondrial, aminoacylation); Saccharomyces cerevisiae [Gabius 1982c]
- 0.00057 mM for L-phenylalanine (mitochondrial chimeric enzyme with implanted editing module from Escherichia coli phenylalanine-tRNA synthetase, at pH 8.5 and 37°C); Homo sapiens [Kartvelishvili 2016]
- 0.00058 mM for tRNAPhe (substrate from calf liver, , mitochondrial, aminoacylation); Gallus gallus [Gabius 1982c]
- 0.00065 mM for tRNAPhe (substrate from yeast, , aminoacylation); Gallus gallus [Gabius 1982c]
- 0.00078 mM for tRNAPhe (substrate from yeast, , mitochondrial, aminoacylation); Gallus gallus [Gabius 1982c]
- 0.00084 mM for L-phenylalanine (wild type mitochondrial enzyme, at pH 8.5 and 37°C); Homo sapiens [Kartvelishvili 2016]
- 0.00094 mM for L-phenylalanine (recombinant enzyme, pH 7.9, 22°C); Staphylococcus aureus [Savopoulos 2001]
- 0.00094 mM for tRNAPhe (at pH 7.5 and 37°C); Streptococcus pneumoniae [Hu 2015]
- 0.001 mM for tRNAPhe (mutant enzyme D289Y, at pH 8.5 and 37°C); Homo sapiens [Kartvelishvili 2017]
- 0.0011 mM for tRNAPhe (mutant enzyme P49A, at pH 8.5 and 37°C); Homo sapiens [Kartvelishvili 2017]
- 0.0012 mM for L-phenylalanine (native enzyme, pH 7.9, 22°C); Staphylococcus aureus [Savopoulos 2001]
- 0.0012 mM for tRNAPhe (at pH 7.5 and 37°C); Pseudomonas aeruginosa [Hu 2015]
- 0.0012 mM for tRNAPhe (mutant enzyme R387Q, at pH 8.5 and 37°C); Homo sapiens [Kartvelishvili 2017]
- 0.0012 mM for tRNAPhe (wild type enzyme, at pH 8.5 and 37°C); Homo sapiens [Kartvelishvili 2017]
- 0.0015 mM for L-phenylalanine (25°C); Homo sapiens [Moor 2003]
- 0.0015 mM for L-phenylalanine (pH 7.8, 70°C); Saccharolobus solfataricus [Lombardo 2002]
- 0.0017 mM for L-phenylalanine (in 50 mM Tris-HCl, pH 8.0, 30 mM MgCl2, 20 mM KCl, 5 mM dithiothreitol, at 30°C); Thermus thermophilus [Moor 2011]
- 0.0018 mM for L-Phe; Thermus thermophilus [Kotik-Kogan 2005]
- 0.002 mM for L-phenylalanine (wild-type EcPheRS); Escherichia coli [Reynolds 2010]
- 0.0021 mM for tRNAPhe (mutant enzyme R383C, at pH 8.5 and 37°C); Homo sapiens [Kartvelishvili 2017]
- 0.0022 mM for tRNAPhe (pH 7.2, 37°C, full-length PheRSA294G, substrate from Saccharomyces cerevisiae); Escherichia coli [Roy 2006]
- 0.0024 mM for L-phenylalanine (wild type enzyme, at pH 8.5 and 37°C); Homo sapiens [Kartvelishvili 2017]
- 0.0025 mM for tRNAPhe (pH 7.2, 37°C, truncated mutant PheRSDELTAB2A294G, substrate from Escherichia coli); Escherichia coli [Roy 2006]
- 0.0026 mM for L-phenylalanine (mitochondrial enzyme, in 50 mM Tris-HCl, pH 8.0, 30 mM MgCl2, 20 mM KCl, 5 mM dithiothreitol, at 30°C); Homo sapiens [Moor 2011]
- 0.0027 mM for tRNAPhe (pH 7.2, 37°C, full-length PheRSA294G, substrate from Escherichia coli); Escherichia coli [Roy 2006]
- 0.003 mM for L-phenylalanine (wild-type ctPheRS); Saccharomyces cerevisiae [Reynolds 2010]
- 0.0032 mM for L-phenylalanine (cytoplasmic enzyme, in 50 mM Tris-HCl, pH 8.0, 30 mM MgCl2, 20 mM KCl, 5 mM dithiothreitol, at 30°C); Homo sapiens [Moor 2011]
- 0.0032 mM for tRNAPhe (substrate from E. coli); Saccharomyces cerevisiae [Khvorova 1992]
- 0.0041 mM for tRNAPhe (pH 7.2, 37°C, truncated mutant PheRSDELTAB2A294G, substrate from Saccharomyces cerevisiae); Escherichia coli [Roy 2006]
- 0.0042 mM for L-Phe (pH 7.2, 37°C, mitochondrial enzyme); Saccharomyces cerevisiae [Roy 2005]
- 0.0045 mM for L-phenylalanine (mutant A294G EcPheRS); Escherichia coli [Reynolds 2010]
- 0.0049 mM for L-phenylalanine (pH 7.2, 37°C, truncated mutant PheRSDELTAB2A294G); Escherichia coli [Roy 2006]
- 0.005 mM for L-phenylalanine (wild-type mtPheRS); Saccharomyces cerevisiae [Reynolds 2010]
- 0.0053 mM for L-phenylalanine (pH 7.2, 37°C, full-length PheRSA294G); Escherichia coli [Roy 2006]
- 0.0056 mM for L-phenylalanine (mutant enzyme H99D, at pH 8.5 and 37°C); Homo sapiens [Kartvelishvili 2017]
- 0.0058 mM for ATP; Homo sapiens [Zakharova 1990]
- 0.007 mM for Phe; Phaseolus vulgaris [Rauhut 1984a]
- 0.008 mM for ATP (cytoplasmic); Saccharomyces cerevisiae [Gabius 1982b]
- 0.009 mM for ATP; Escherichia coli [Gabius 1982b]
- 0.0094 mM for Phe (cytoplasmic, aminoacylation); Saccharomyces cerevisiae [Gabius 1982c]
- 0.0103 mM for L-Phe (wild-type enzyme); Escherichia coli [Roy 2004]
- 0.011 mM for Phe (mitochondrial, aminoacylation); Saccharomyces cerevisiae [Gabius 1982c]
- 0.012 mM for DL-m-tyrosine (mitochondrial enzyme, in 50 mM Tris-HCl, pH 8.0, 30 mM MgCl2, 20 mM KCl, 5 mM dithiothreitol, at 30°C); Homo sapiens [Moor 2011]
- 0.012 mM for L-phenylalanine (mutant enzyme R117G, at pH 8.5 and 37°C); Homo sapiens [Kartvelishvili 2017]
- 0.012 mM for Phe (mitochondrial, aminoacylation); Gallus gallus [Gabius 1982c]
- 0.013 mM for Phe (cytoplasmic, aminoacylation); Gallus gallus [Gabius 1982c]
- 0.017 mM for L-phenylalanine (mutant A333G mtPheRS); Saccharomyces cerevisiae [Reynolds 2010]
- 0.018 mM for tRNAPhe (aminoacylation reaction, recombinant mitochondrial isozyme, pH 7.5, 37°C); Homo sapiens [Bullard 1999]
- 0.021 mM for L-phenylalanine (at pH 7.5 and 37°C); Streptococcus pneumoniae [Hu 2015]
- 0.0212 mM for L-Phe (mutant enzyme with A294G mutation in alpha-subunit); Escherichia coli [Roy 2004]
- 0.0225 mM for L-Phe (mutant enzyme with A294G mutation in alpha-subunit and T354W mutation in beta-subunit); Escherichia coli [Roy 2004]
- 0.0261 mM for L-Phe (mutant enzyme with A294G mutation in alpha-subunit and E334A mutation in beta-subunit); Escherichia coli [Roy 2004]
- 0.028 mM for Phe; Bacillus subtilis [Roth 1993]
- 0.0282 mM for L-Phe (mutant enzyme with A294G mutation in alpha-subunit and A356W mutation in beta-subunit); Escherichia coli [Roy 2004]
- 0.029 mM for Phe (mitochondrial, ATP-diphosphate exchange); Gallus gallus [Gabius 1982c]
- 0.03 mM for ATP; Glycine max [Swamy 1980]
- 0.03 mM for L-Phe (pH 7.2, 37°C, cytosolic enzyme); Saccharomyces cerevisiae [Roy 2005]
- 0.0312 mM for L-Phe (mutant enzyme with A294G mutation in alpha-subunit and H265L mutation in beta-subunit); Escherichia coli [Roy 2004]
- 0.033 mM for L-phenylalanine (ATP-diphosphate exchange reaction, recombinant mitochondrial isozyme, pH 7.3, 37°C); Homo sapiens [Bullard 1999]
- 0.033 mM for Phe (cytoplasmic, ATP-diphosphate exchange); Saccharomyces cerevisiae [Gabius 1982c]
- 0.0331 mM for L-Phe (mutant enzyme with A294G mutation in alpha-subunit and H265A mutation in beta-subunit); Escherichia coli [Roy 2004]
- 0.034 mM for Phe (mitochondrial, ATP-diphosphate exchange); Saccharomyces cerevisiae [Gabius 1982c]
- 0.038 mM for Phe (mitochondrial, ATP-diphosphate exchange); Gallus gallus [Gabius 1982c]
- 0.0423 mM for L-phenylalanine (at pH 7.5 and 37°C); Saccharomyces cerevisiae [Moghal 2016]
- 0.048 mM for L-phenylalanine (at pH 7.5 and 37°C); Pseudomonas aeruginosa [Hu 2015]
- 0.05 mM for 2-Chloroadenosine 5'-triphosphate (aminoacylation); Methanosarcina barkeri [Rauhut 1984b]
- 0.05 mM for L-Phe; Staphylococcus aureus, Haemophilus influenzae, Escherichia coli, Enterococcus faecalis, Streptococcus pneumoniae [Pohlmann 2004]
- 0.055 mM for ATP (ATP, , mitochondrial, aminoacylation); Saccharomyces cerevisiae [Gabius 1982c]
- 0.055 mM for ATP (mitochondrial); Saccharomyces cerevisiae [Gabius 1982b]
- 0.06 mM for ATP (aminoacylation); Methanosarcina barkeri [Rauhut 1984b]
- 0.065 mM for ATP (aminoacylation); Gallus gallus [Gabius 1982c]
- 0.065 mM for ATP (mitochondrial); Gallus gallus [Gabius 1982b, Gabius 1982c]
- 0.08 mM for ATP (ATP); Phaseolus vulgaris [Rauhut 1984a]
- 0.08 mM for ATP (cytoplasmic, aminoacylation); Saccharomyces cerevisiae [Gabius 1982c]
- 0.083 mM for Phe; Homo sapiens [Zakharova 1990]
- 0.085 mM for 2'-deoxyadenosine 5'-triphosphate (mitochondrial); Saccharomyces cerevisiae [Gabius 1982b]
- 0.096 mM for 2-Chloroadenosine 5'-triphosphate (mitochondrial); Gallus gallus [Gabius 1982b]
- 0.1 mM for ATP (25°C); Homo sapiens [Moor 2003]
- 0.11 mM for 2-Chloroadenosine 5'-triphosphate; Escherichia coli [Gabius 1982b]
- 0.122 mM for ATP (recombinant enzyme, pH 7.9, 22°C); Staphylococcus aureus [Savopoulos 2001]
- 0.125 mM for 2'-deoxyadenosine 5'-triphosphate; Escherichia coli [Gabius 1982b]
- 0.13 mM for ATP; Thermus thermophilus [Kotik-Kogan 2005]
- 0.13 mM for DL-m-tyrosine (cytoplasmic enzyme, in 50 mM Tris-HCl, pH 8.0, 30 mM MgCl2, 20 mM KCl, 5 mM dithiothreitol, at 30°C); Homo sapiens [Moor 2011]
- 0.14 mM for ATP (ATP, , cytoplasmic, aminoacylation); Gallus gallus [Gabius 1982c]
- 0.14 mM for ATP (cytoplasmic); Gallus gallus [Gabius 1982b]
- 0.147 mM for ATP (native enzyme, pH 7.9, 22°C); Staphylococcus aureus [Savopoulos 2001]
- 0.16 mM for 2-Chloroadenosine 5'-triphosphate (cytoplasmic); Gallus gallus [Gabius 1982b]
- 0.16 mM for 2-Chloroadenosine 5'-triphosphate (mitochondrial); Saccharomyces cerevisiae [Gabius 1982b]
- 0.19 mM for 2'-deoxyadenosine 5'-triphosphate (cytoplasmic); Gallus gallus [Gabius 1982b]
- 0.2 mM for 2-Chloroadenosine 5'-triphosphate; Escherichia coli [Gabius 1982b]
- 0.2 mM for 2-Chloroadenosine 5'-triphosphate (cytoplasmic, 2'-deoxyadenosine 5'-triphosphate); Saccharomyces cerevisiae [Gabius 1982b]
- 0.2 mM for 2-Chloroadenosine 5'-triphosphate (mitochondrial, 3'-deoxyadenosine 5'-triphosphate); Saccharomyces cerevisiae [Gabius 1982b]
- 0.2 mM for ATP (at pH 7.5 and 37°C); Pseudomonas aeruginosa [Hu 2015]
- 0.225 mM for ATP (at pH 7.5 and 37°C); Streptococcus pneumoniae [Hu 2015]
- 0.233 mM for L-phenylalanine (mutant G458A ctPheRS); Saccharomyces cerevisiae [Reynolds 2010]
- 0.3 mM for 3'-deoxadenosine 5'-triphosphate (cytoplasmic); Gallus gallus [Gabius 1982b]
- 0.3107 mM for 2-L-tyrosine (at pH 7.5 and 37°C); Saccharomyces cerevisiae [Moghal 2016]
- 0.32 mM for L-tyrosine (mutant A294G EcPheRS); Escherichia coli [Reynolds 2010]
- 0.38 mM for 3,4-dihydroxy-L-phenylalanine (in 50 mM Tris-HCl, pH 8.0, 30 mM MgCl2, 20 mM KCl, 5 mM dithiothreitol, at 30°C); Thermus thermophilus [Moor 2011]
- 0.4 mM for 2'-deoxyadenosine 5'-triphosphate (cytoplasmic); Gallus gallus [Gabius 1982b]
- 0.6 mM for 3,4-dihydroxy-L-phenylalanine (mitochondrial enzyme, in 50 mM Tris-HCl, pH 8.0, 30 mM MgCl2, 20 mM KCl, 5 mM dithiothreitol, at 30°C); Homo sapiens [Moor 2011]
- 0.62 mM for ATP (mitochondrial, ATP-diphosphate exchange); Gallus gallus [Gabius 1982c]
- 0.637 mM for L-tyrosine (wild-type ctPheRS); Saccharomyces cerevisiae [Reynolds 2010]
- 0.65 mM for 3,4-dihydroxy-L-phenylalanine (cytoplasmic enzyme, in 50 mM Tris-HCl, pH 8.0, 30 mM MgCl2, 20 mM KCl, 5 mM dithiothreitol, at 30°C); Homo sapiens [Moor 2011]
- 0.66 mM for L-tyrosine (mutant A333G mtPheRS); Saccharomyces cerevisiae [Reynolds 2010]
- 0.7 mM for ATP (mitochondrial, ATP-diphosphate exchange); Saccharomyces cerevisiae [Gabius 1982c]
- 0.81 mM for N6-methyladenosine 5'-triphosphate (aminoacylation); Methanosarcina barkeri [Rauhut 1984b]
- 0.82 mM for 3'-Deoxyadenosine 5'-triphosphate (aminoacylation); Methanosarcina barkeri [Rauhut 1984b]
- 0.84 mM for ATP (cytoplasmic, ATP-diphosphate exchange); Gallus gallus [Gabius 1982c]
- 0.86 mM for L-Tyr (pH 7.2, 37°C, cytosolic enzyme); Saccharomyces cerevisiae [Roy 2005]
- 0.9 mM for ATP (cytoplasmic, ATP-diphosphate exchange); Saccharomyces cerevisiae [Gabius 1982c]
- 1 mM for 3'-Deoxyadenosine 5'-triphosphate (mitochondrial); Saccharomyces cerevisiae [Gabius 1982b]
- 1.15 mM for 3-L-tyrosine (at pH 7.5 and 37°C); Saccharomyces cerevisiae [Moghal 2016]
- 1.155 mM for L-tyrosine (wild-type mtPheRS); Saccharomyces cerevisiae [Reynolds 2010]
- 1.4 mM for L-tryptophan (mutant enzyme N412G/T415G/S418C/S437F, at pH 7.6, temperature not specified in the publication); Saccharomyces cerevisiae [Kwon 2015]
- 1.54 mM for 2-deoxyadenosine 5'-triphosphate (aminoacylation); Methanosarcina barkeri [Rauhut 1984b]
- 1.9 mM for L-tyrosine (mitochondrial enzyme, in 50 mM Tris-HCl, pH 8.0, 30 mM MgCl2, 20 mM KCl, 5 mM dithiothreitol, at 30°C); Homo sapiens [Moor 2011]
- 11 mM for L-phenylalanine (mutant enzyme N412G/T415G/S418C/S437F, at pH 7.6, temperature not specified in the publication); Saccharomyces cerevisiae [Kwon 2015]
- 2 mM for 2-L-naphthylalanine (mutant enzyme N412G/T415G/S418C/S437F, at pH 7.6, temperature not specified in the publication); Saccharomyces cerevisiae [Kwon 2015]
- 2.2 mM for L-tyrosine (wild-type EcPheRS); Escherichia coli [Reynolds 2010]
- 2.5 mM for ATP (ATP-diphosphate exchange reaction, recombinant mitochondrial isozyme, pH 7.3, 37°C); Homo sapiens [Bullard 1999]
- 3 mM for L-tyrosine (mutant G458A ctPheRS); Saccharomyces cerevisiae [Reynolds 2010]
- 923 mM for benzofuranylalanine; Escherichia coli [Bentin 2004]

kcat:
- turnover numbers for aminoacylation of tRNAPhe-C-C-A or tRNAPhe-C-C-A(3'NH2) with various amino acids; Saccharomyces cerevisiae [Freist 1996]
- turnover numbers for mutant yeast tRNAPhe transcripts; Homo sapiens, Saccharomyces cerevisiae [Nazarenko 1992, Sampson 1992]
- turnover numbers for tRNA mutants; Thermus thermophilus [Moor 1995]
- turnover-number of tRNAPheG34A is 10% of wild-type value, turnover-number of tRNAPheG34C/A35U is 31% of wild-type value, turnover-number of tRNAPheA36C is 4.2% of wild-type value, turnover-number of tRNAPheU20A is identical to wild-type value, turnover-number of tRNAPheG44C is 2.1% of wild-type value, turnover-number of tRNAPheG19U/C56G is 1.7% of wild-type value; Thermus thermophilus [Vasil'eva 2004]
- 0.0035 s-1 for L-tryptophan (mutant enzyme N412G/T415G/S418C/S437F, at pH 7.6, temperature not specified in the publication); Saccharomyces cerevisiae [Kwon 2015]
- 0.005 s-1 for L-phenylalanine (mitochondrial chimeric enzyme with implanted editing module from Escherichia coli phenylalanine-tRNA synthetase, at pH 8.5 and 37°C); Homo sapiens [Kartvelishvili 2016]
- 0.0095 s-1 for L-phenylalanine (mutant enzyme N412G/T415G/S418C/S437F, at pH 7.6, temperature not specified in the publication); Saccharomyces cerevisiae [Kwon 2015]
- 0.012 s-1 for L-phenylalanine (mutant enzyme H99D, at pH 8.5 and 37°C); Homo sapiens [Kartvelishvili 2017]
- 0.02 s-1 for L-phenylalanine (mutant enzyme R117G, at pH 8.5 and 37°C); Homo sapiens [Kartvelishvili 2017]
- 0.03 s-1 for 2-L-naphthylalanine (mutant enzyme N412G/T415G/S418C/S437F, at pH 7.6, temperature not specified in the publication); Saccharomyces cerevisiae [Kwon 2015]
- 0.033 s-1 for L-tyrosine (mitochondrial enzyme, in 50 mM Tris-HCl, pH 8.0, 30 mM MgCl2, 20 mM KCl, 5 mM dithiothreitol, at 30°C); Homo sapiens [Moor 2011]
- 0.052 s-1 for DL-m-tyrosine (mitochondrial enzyme, in 50 mM Tris-HCl, pH 8.0, 30 mM MgCl2, 20 mM KCl, 5 mM dithiothreitol, at 30°C); Homo sapiens [Moor 2011]
- 0.055 s-1 for L-phenylalanine (pH 7.8, 60°C); Saccharolobus solfataricus [Lombardo 2002]
- 0.057 s-1 for 3,4-dihydroxy-L-phenylalanine (mitochondrial enzyme, in 50 mM Tris-HCl, pH 8.0, 30 mM MgCl2, 20 mM KCl, 5 mM dithiothreitol, at 30°C); Homo sapiens [Moor 2011]
- 0.06 s-1 for L-phenylalanine (wild type mitochondrial enzyme, at pH 8.5 and 37°C); Homo sapiens [Kartvelishvili 2016]
- 0.07 s-1 for tRNAPhe (mutant enzyme R383C, at pH 8.5 and 37°C); Homo sapiens [Kartvelishvili 2017]
- 0.075 s-1 for L-phenylalanine (mitochondrial enzyme, in 50 mM Tris-HCl, pH 8.0, 30 mM MgCl2, 20 mM KCl, 5 mM dithiothreitol, at 30°C); Homo sapiens [Moor 2011]
- 0.077 s-1 for tRNAPhe (pH 7.2, 37°C, full-length PheRSA294G, substrate from Saccharomyces cerevisiae); Escherichia coli [Roy 2006]
- 0.08 s-1 for tRNAPhe (mutant enzyme D289Y, at pH 8.5 and 37°C); Homo sapiens [Kartvelishvili 2017]
- 0.11 s-1 for tRNAPhe (aminoacylation reaction, recombinant mitochondrial isozyme, pH 7.5, 37°C); Homo sapiens [Bullard 1999]
- 0.11 s-1 for tRNAPhe (pH 7.2, 37°C, truncated mutant PheRSDELTAB2A294G, substrate from Saccharomyces cerevisiae); Escherichia coli [Roy 2006]
- 0.115 s-1 for L-phenylalanine (pH 7.8, 70°C); Saccharolobus solfataricus [Lombardo 2002]
- 0.14 s-1 for tRNAPhe (mutant enzyme P49A, at pH 8.5 and 37°C); Homo sapiens [Kartvelishvili 2017]
- 0.14 s-1 for tRNAPhe (mutant enzyme R387Q, at pH 8.5 and 37°C); Homo sapiens [Kartvelishvili 2017]
- 0.16 s-1 for 3,4-dihydroxy-L-phenylalanine (in 50 mM Tris-HCl, pH 8.0, 30 mM MgCl2, 20 mM KCl, 5 mM dithiothreitol, at 30°C); Thermus thermophilus [Moor 2011]
- 0.19 s-1 for L-phenylalanine (wild type enzyme, at pH 8.5 and 37°C); Homo sapiens [Kartvelishvili 2017]
- 0.19 s-1 for tRNAPhe (wild type enzyme, at pH 8.5 and 37°C); Homo sapiens [Kartvelishvili 2017]
- 0.22 s-1 for tRNAPhe (mutant enzyme T210M, at pH 8.5 and 37°C); Homo sapiens [Kartvelishvili 2017]
- 0.23 s-1 for 3,4-dihydroxy-L-phenylalanine (cytoplasmic enzyme, in 50 mM Tris-HCl, pH 8.0, 30 mM MgCl2, 20 mM KCl, 5 mM dithiothreitol, at 30°C); Homo sapiens [Moor 2011]
- 0.6 s-1 for L-tyrosine (mutant G458S ctPheRS); Saccharomyces cerevisiae [Reynolds 2010]
- 0.65 s-1 for DL-m-tyrosine (cytoplasmic enzyme, in 50 mM Tris-HCl, pH 8.0, 30 mM MgCl2, 20 mM KCl, 5 mM dithiothreitol, at 30°C); Homo sapiens [Moor 2011]
- 0.74 s-1 for tRNAPhe (at pH 7.5 and 37°C); Pseudomonas aeruginosa [Hu 2015]
- 0.78 s-1 for tRNAPhe (pH 7.2, 37°C, truncated mutant PheRSDELTAB2A294G, substrate from Escherichia coli); Escherichia coli [Roy 2006]
- 0.82 s-1 for tRNAPhe (pH 7.2, 37°C, full-length PheRSA294G, substrate from Escherichia coli); Escherichia coli [Roy 2006]
- 0.87 s-1 for L-phenylalanine (cytoplasmic enzyme, in 50 mM Tris-HCl, pH 8.0, 30 mM MgCl2, 20 mM KCl, 5 mM dithiothreitol, at 30°C); Homo sapiens [Moor 2011]
- 0.93 s-1 for tRNAPhe (at pH 7.5 and 37°C); Streptococcus pneumoniae [Hu 2015]
- 0.975 s-1 for L-Phe (mutant enzyme with A294G mutation in alpha-subunit and T354W mutation in beta-subunit); Escherichia coli [Roy 2004]
- 1.1 s-1 for L-phenylalanine (ATP-diphosphate exchange reaction, recombinant mitochondrial isozyme, pH 7.3, 37°C); Homo sapiens [Bullard 1999]
- 1.12 s-1 for L-phenylalanine (in 50 mM Tris-HCl, pH 8.0, 30 mM MgCl2, 20 mM KCl, 5 mM dithiothreitol, at 30°C); Thermus thermophilus [Moor 2011]
- 1.72 s-1 for L-Phe (wild-type enzyme); Escherichia coli [Roy 2004]
- 12.5 s-1 for L-tyrosine (mutant A333G mtPheRS); Saccharomyces cerevisiae [Reynolds 2010]
- 13.2 s-1 for ATP (at pH 7.5 and 37°C); Pseudomonas aeruginosa [Hu 2015]
- 140 s-1 for L-phenylalanine (mutant A333G mtPheRS); Saccharomyces cerevisiae [Reynolds 2010]
- 15.5 s-1 for ATP (at pH 7.5 and 37°C); Streptococcus pneumoniae [Hu 2015]
- 150 s-1 for L-Phe (pH 7.2, 37°C, mitochondrial enzyme); Saccharomyces cerevisiae [Roy 2005]
- 16.2 s-1 for L-phenylalanine (at pH 7.5 and 37°C); Pseudomonas aeruginosa [Hu 2015]
- 160 s-1 for L-Tyr (pH 7.2, 37°C, cytosolic enzyme); Saccharomyces cerevisiae [Roy 2005]
- 180 s-1 for L-phenylalanine (wild-type mtPheRS); Saccharomyces cerevisiae [Reynolds 2010]
- 184 s-1 for L-tyrosine (wild-type ctPheRS); Saccharomyces cerevisiae [Reynolds 2010]
- 185 s-1 for L-phenylalanine (mutant A294G EcPheRS); Escherichia coli [Reynolds 2010]
- 185 s-1 for L-tyrosine (mutant A294G EcPheRS); Escherichia coli [Reynolds 2010]
- 199 s-1 for L-phenylalanine (wild-type EcPheRS); Escherichia coli [Reynolds 2010]
- 2.04 s-1 for L-Phe (mutant enzyme with A294G mutation in alpha-subunit); Escherichia coli [Roy 2004]
- 2.3 s-1 for benzofuranylalanine; Escherichia coli [Bentin 2004]
- 2.645 s-1 for L-Phe (mutant enzyme with A294G mutation in alpha-subunit and E334A mutation in beta-subunit); Escherichia coli [Roy 2004]
- 2.88 s-1 for L-Phe (mutant enzyme with A294G mutation in alpha-subunit and H265A mutation in beta-subunit); Escherichia coli [Roy 2004]
- 2.9 s-1 for ATP (ATP-diphosphate exchange reaction, mitochondrial isozyme, pH 7.3, 37°C); Homo sapiens [Bullard 1999]
- 22.5 s-1 for L-phenylalanine (at pH 7.5 and 37°C); Streptococcus pneumoniae [Hu 2015]
- 240 s-1 for L-Phe (pH 7.2, 37°C, cytosolic enzyme); Saccharomyces cerevisiae [Roy 2005]
- 26 s-1 for 3-L-tyrosine (at pH 7.5 and 37°C); Saccharomyces cerevisiae [Moghal 2016]
- 3-6 s-1 for L-Phe (mutant enzyme with A294G mutation in alpha-subunit and E334A mutation in beta-subunit); Escherichia coli [Roy 2004]
- 3.12 s-1 for L-Phe (mutant enzyme with A294G mutation in alpha-subunit and A356W mutation in beta-subunit); Escherichia coli [Roy 2004]
- 3.27 s-1 for L-phenylalanine (pH 7.2, 37°C, truncated mutant PheRSDELTAB2A294G); Escherichia coli [Roy 2006]
- 3.3 s-1 for L-Phe (mutant enzyme with A294G mutation in alpha-subunit and H265L mutation in beta-subunit); Escherichia coli [Roy 2004]
- 3.34 s-1 for L-phenylalanine (pH 7.2, 37°C, full-length PheRSA294G); Escherichia coli [Roy 2006]
- 35 s-1 for L-tyrosine (wild-type EcPheRS); Escherichia coli [Reynolds 2010]
- 39.4 s-1 for 2-L-tyrosine (at pH 7.5 and 37°C); Saccharomyces cerevisiae [Moghal 2016]
- 464 s-1 for L-phenylalanine (mutant G45A8 ctPheRS); Saccharomyces cerevisiae [Reynolds 2010]
- 5 s-1 for L-tyrosine (wild-type mtPheRS); Saccharomyces cerevisiae [Reynolds 2010]
- 58.2 s-1 for L-phenylalanine (at pH 7.5 and 37°C); Saccharomyces cerevisiae [Moghal 2016]
- 6.08 s-1 for L-Phe (mutant enzyme with A294G mutation in alpha-subunit and T354W mutation in beta-subunit); Escherichia coli [Roy 2004]
- 603 s-1 for L-phenylalanine (wild-type ctPheRS); Saccharomyces cerevisiae [Reynolds 2010]

kcat/KM:
- 0.017 mM-1 s-1 for L-tyrosine (mitochondrial enzyme, in 50 mM Tris-HCl, pH 8.0, 30 mM MgCl2, 20 mM KCl, 5 mM dithiothreitol, at 30°C); Homo sapiens [Moor 2011]
- 0.095 mM-1 s-1 for 3,4-dihydroxy-L-phenylalanine (mitochondrial enzyme, in 50 mM Tris-HCl, pH 8.0, 30 mM MgCl2, 20 mM KCl, 5 mM dithiothreitol, at 30°C); Homo sapiens [Moor 2011]
- 0.37 mM-1 s-1 for 3,4-dihydroxy-L-phenylalanine (cytoplasmic enzyme, in 50 mM Tris-HCl, pH 8.0, 30 mM MgCl2, 20 mM KCl, 5 mM dithiothreitol, at 30°C); Homo sapiens [Moor 2011]
- 0.43 mM-1 s-1 for 3,4-dihydroxy-L-phenylalanine (in 50 mM Tris-HCl, pH 8.0, 30 mM MgCl2, 20 mM KCl, 5 mM dithiothreitol, at 30°C); Thermus thermophilus [Moor 2011]
- 1.7 mM-1 s-1 for L-phenylalanine (mutant enzyme R117G, at pH 8.5 and 37°C); Homo sapiens [Kartvelishvili 2017]
- 1000 mM-1 s-1 for tRNAPhe (at pH 7.5 and 37°C); Streptococcus pneumoniae [Hu 2015]
- 1100 mM-1 s-1 for L-phenylalanine (at pH 7.5 and 37°C); Streptococcus pneumoniae [Hu 2015]
- 125 mM-1 s-1 for tRNAPhe (mutant enzyme P49A, at pH 8.5 and 37°C); Homo sapiens [Kartvelishvili 2017]
- 130 mM-1 s-1 for 2-L-tyrosine (at pH 7.5 and 37°C); Saccharomyces cerevisiae [Moghal 2016]
- 14.3 mM-1 s-1 for tRNAPhe (mutant enzyme R387Q, at pH 8.5 and 37°C); Homo sapiens [Kartvelishvili 2017]
- 1400 mM-1 s-1 for L-phenylalanine (at pH 7.5 and 37°C); Saccharomyces cerevisiae [Moghal 2016]
- 15500 mM-1 s-1 for 2-L-naphthylalanine (mutant enzyme N412G/T415G/S418C/S437F, at pH 7.6, temperature not specified in the publication); Saccharomyces cerevisiae [Kwon 2015]
- 160 mM-1 s-1 for tRNAPhe (wild type enzyme, at pH 8.5 and 37°C); Homo sapiens [Kartvelishvili 2017]
- 2.2 mM-1 s-1 for L-phenylalanine (mutant enzyme H99D, at pH 8.5 and 37°C); Homo sapiens [Kartvelishvili 2017]
- 23 mM-1 s-1 for 3-L-tyrosine (at pH 7.5 and 37°C); Saccharomyces cerevisiae [Moghal 2016]
- 23.3 mM-1 s-1 for tRNAPhe (mutant enzyme T210M, at pH 8.5 and 37°C); Homo sapiens [Kartvelishvili 2017]
- 2500 mM-1 s-1 for L-tryptophan (mutant enzyme N412G/T415G/S418C/S437F, at pH 7.6, temperature not specified in the publication); Saccharomyces cerevisiae [Kwon 2015]
- 270 mM-1 s-1 for L-phenylalanine (cytoplasmic enzyme, in 50 mM Tris-HCl, pH 8.0, 30 mM MgCl2, 20 mM KCl, 5 mM dithiothreitol, at 30°C); Homo sapiens [Moor 2011]
- 28.3 mM-1 s-1 for L-phenylalanine (mitochondrial enzyme, in 50 mM Tris-HCl, pH 8.0, 30 mM MgCl2, 20 mM KCl, 5 mM dithiothreitol, at 30°C); Homo sapiens [Moor 2011]
- 340 mM-1 s-1 for L-phenylalanine (at pH 7.5 and 37°C); Pseudomonas aeruginosa [Hu 2015]
- 4.3 mM-1 s-1 for DL-m-tyrosine (mitochondrial enzyme, in 50 mM Tris-HCl, pH 8.0, 30 mM MgCl2, 20 mM KCl, 5 mM dithiothreitol, at 30°C); Homo sapiens [Moor 2011]
- 5 mM-1 s-1 for DL-m-tyrosine (cytoplasmic enzyme, in 50 mM Tris-HCl, pH 8.0, 30 mM MgCl2, 20 mM KCl, 5 mM dithiothreitol, at 30°C); Homo sapiens [Moor 2011]
- 64 mM-1 s-1 for tRNAPhe (at pH 7.5 and 37°C); Pseudomonas aeruginosa [Hu 2015]
- 650 mM-1 s-1 for L-phenylalanine (in 50 mM Tris-HCl, pH 8.0, 30 mM MgCl2, 20 mM KCl, 5 mM dithiothreitol, at 30°C); Thermus thermophilus [Moor 2011]
- 66 mM-1 s-1 for ATP (at pH 7.5 and 37°C); Pseudomonas aeruginosa [Hu 2015]
- 7.2 mM-1 s-1 for tRNAPhe (mutant enzyme R383C, at pH 8.5 and 37°C); Homo sapiens [Kartvelishvili 2017]
- 70 mM-1 s-1 for ATP (at pH 7.5 and 37°C); Streptococcus pneumoniae [Hu 2015]
- 71.4 mM-1 s-1 for L-phenylalanine (wild type mitochondrial enzyme, at pH 8.5 and 37°C); Homo sapiens [Kartvelishvili 2016]
- 8.7 mM-1 s-1 for tRNAPhe (mutant enzyme D289Y, at pH 8.5 and 37°C); Homo sapiens [Kartvelishvili 2017]
- 8.8 mM-1 s-1 for L-phenylalanine (mitochondrial chimeric enzyme with implanted editing module from Escherichia coli phenylalanine-tRNA synthetase, at pH 8.5 and 37°C); Homo sapiens [Kartvelishvili 2016]
- 80 mM-1 s-1 for L-phenylalanine (wild type enzyme, at pH 8.5 and 37°C); Homo sapiens [Kartvelishvili 2017]
- 863 mM-1 s-1 for L-phenylalanine (mutant enzyme N412G/T415G/S418C/S437F, at pH 7.6, temperature not specified in the publication); Saccharomyces cerevisiae [Kwon 2015]

References:
[Zakharova 1990] Zakharova, O.D.; Kotenko, I.; Lavrik, O.I. Phenylalanyl-tRNA-synthetase from human placenta: isolation and characteristics (1990), Biokhimiia, 55, 1025-1031.
[Ankilova 1988] Ankilova, V.N.; Reshetnikova, L.S.; Chernaya, M.M.; Lavrik, O.I. Phenylalanyl-tRNA synthetase from Thermus thermophilus HB8. Purification and properties of the crystallizing enzyme (1988), FEBS Lett., 227, 9-13.
[Roth 1993] Roth, A.; Eriani, G.; Dirheimer, G.; Gangloff, J. Kinetic properties of pure overproduced Bacillus subtilis phenylalanyl-tRNA synthetase do not favour in vivo inhibition by ochratoxin A (1993), FEBS Lett., 326, 87-91.
[Khvorova 1992] Khvorova, A.M.; Motorin, Y.A.; Wolfson, A.D. Crucial role of pyrophosphate in the aminoacylation of E. coli tRNAPhe by yeast phenylalanyl-tRNA synthetase (1992), FEBS Lett., 311, 139-142.
[Moor 1995] Moor, N.A.; Ankilova, V.N.; Lavrik, O.I. Recognition of tRNAPhe by phenylalanyl-tRNA synthetase of Thermus thermophilus (1995), Eur. J. Biochem., 234, 897-902.
[Nazarenko 1992] Nazarenko, I.A.; Peterson, E.T.; Zakharova, O.D.; Lavrik, O.I.; Uhlenbeck, O.C. Recognition nucleotides for human phenylalanyl-tRNA synthetase (1992), Nucleic Acids Res., 20, 475-478.
[Sampson 1992] Sampson, J.R.; Behlen, L.S.; DiRenzo, A.B.; Uhlenbeck, O.C. Recognition of yeast tRNAPhe by its cognate yeast phenylalanyl-tRNA synthetase: An analysis of specificity (1992), Biochemistry, 31, 4161-4167.
[Freist 1996] Freist, W.; Sternbach, H.; Cramer, F. Phenylalanyl-tRNA synthetase from yeast and its discrimination of 19 amino acids in aminoacylation of tRNAPhe-C-C-A and tRNAPhe-C-C-A(3'NH2) (1996), Eur. J. Biochem., 240, 526-531.
[Swamy 1980] Swamy, G.S.; Pillay, D.T.N. Purification and some properties of phenylalanyl-tRNA synthetase from soybean (Glycine max L.) (1980), Plant Sci. Lett., 20, 99-107.
[Gabius 1982b] Gabius, H.J.; Freist, W.; Cramer, F. Phenylalanyl-tRNA synthetases from hen liver cytoplasm and mitochondria, yeast cytoplasm and mitochondria, and from Escherichia coli: substrate specificity relationship with regard to ATP analogs (1982), Hoppe-Seyler's Z. Physiol. Chem., 363, 1241-1246.
[Gabius 1982c] Gabius, H.J.; Cramer, F. Phenylalanyl-tRNA synthetases from cytoplasm and mitochondria of yeast and hen liver: comparison of their structural and catalytic properties (1982), Hoppe-Seyler's Z. Physiol. Chem., 363, 1473-1481.
[Rauhut 1984a] Rauhut, R.; Gabius, H.J.; Cramer, F. Purification and properties of phenylalanyl-tRNA synthetase from a higher plant (Phaseolus vulgaris) (1984), Hoppe-Seyler's Z. Physiol. Chem., 365, 289-296.
[Rauhut 1984b] Rauhut, R.; Gabius, H.J.; Kuhn, W.; Cramer, F. Phenylalanyl-tRNA synthetase from the archaebacterium Methanosarcina barkeri (1984), J. Biol. Chem., 259, 6340-6345.
[Moor 2003] Moor, N.; Lavrik, O.; Favre, A.; Safro, M. Prokaryotic and eukaryotic tetrameric phenylalanyl-tRNA synthetases display conservation of the binding mode of the tRNAPhe CCA end (2003), Biochemistry, 42, 10697-10708.
[Lombardo 2002] Lombardo, B.; Raimo, G.; Bocchini, V. Molecular and functional properties of an archaeal phenylalanyl-tRNA synthetase from the hyperthermophile Sulfolobus solfataricus (2002), Biochim. Biophys. Acta, 1596, 246-252.
[Bullard 1999] Bullard, J.M.; Cai, Y.C.; Demeler, B.; Spremulli, L.L. Expression and characterization of a human mitochondrial phenylalanyl-tRNA synthetase (1999), J. Mol. Biol., 288, 567-577.
[Kekenes-Huskey 2003] Kekenes-Huskey, P.M.; Vaidehi, N.; Floriano, W.B.; Goddard, W.A. Fidelity of Phenylalanyl-tRNA Synthetase in Binding the Natural Amino Acids (2003), J. Phys. Chem. B, 107, 11549-11557.
[Savopoulos 2001] Savopoulos, J.W.; Hibbs, M.; Jones, E.J.; Mensah, L.; Richardson, C.; Fosberry, A.; Downes, R.; Fox, S.G.; Brown, J.R.; Jenkins, O. Identification, cloning, and expression of a functional phenylalanyl-tRNA synthetase (pheRS) from Staphylococcus aureus (2001), Protein Expr. Purif., 21, 470-484.
[Moor 2002] Moor, N.; Linshiz, G.; Safro, M. Cloning and expression of human phenylalanyl-tRNA synthetase in Escherichia coli: comparative study of purified recombinant enzymes (2002), Protein Expr. Purif., 24, 260-267.
[Vasil'eva 2004] Vasil'eva, I.A.; Favre, A.; Lavrik, O.I.; Moor, N.A. Effect of nucleotide replacement in tRNAPhe on positioning of the acceptor end in the complex with phenylalanine-tRNA synthetase (2004), Biochemistry, 69, 154-163.
[Pohlmann 2004] Pohlmann, J. Phenylalanyl-tRNA synthetase as a target for potential new antibacterial agents (2004), Drugs Future, 29, 243-251.
[Roy 2004] Roy, H.; Ling, J.; Irnov, M.; Ibba, M. Post-transfer editing in vitro and in vivo by the beta subunit of phenylalanyl-tRNA synthetase (2004), EMBO J., 23, 4639-4648.
[Bentin 2004] Bentin, T.; Hamzavi, R.; Salomonsson, J.; Roy, H.; Ibba, M.; Nielsen, P.E. Photoreactive bicyclic amino acids as substrates for mutant Escherichia coli coli phenylalanyl-tRNA synthetase (2004), J. Biol. Chem., 279, 19839-19845.
[Roy 2005] Roy, H.; Ling, J.; Alfonzo, J.; Ibba, M. Loss of editing activity during the evolution of mitochondrial phenylalanyl-tRNA synthetase (2005), J. Biol. Chem., 280, 38186-18192.
[Kotik-Kogan 2005] Kotik-Kogan, O.; Moor, N.; Tworowski, D.; Safro, M. Structural basis for discrimination of L-phenylalanine from L-tyrosine by phenylalanyl-tRNA synthetase (2005), Structure, 13, 1799-1807.
[Roy 2006] Roy, H.; Ibba, M. Phenylalanyl-tRNA synthetase contains a dispensable RNA-binding domain that contributes to the editing of noncognate aminoacyl-tRNA (2006), Biochemistry, 45, 9156-9162.
[Ling 2007] Ling, J.; Yadavalli, S.S.; Ibba, M. Phenylalanyl-tRNA synthetase editing defects result in efficient mistranslation of phenylalanine codons as tyrosine (2007), RNA, 13, 1881-1886.
[Vasileva 2009] Vasileva, I.A.; Semenova, E.A.; Moor, N.A. Interaction of human phenylalanyl-tRNA synthetase with specific tRNA according to thiophosphate footprinting (2009), Biochemistry (Moscow), 74, 175-185.
[Reynolds 2010] Reynolds, N.M.; Ling, J.; Roy, H.; Banerjee, R.; Repasky, S.E.; Hamel, P.; Ibba, M. Cell-specific differences in the requirements for translation quality control (2010), Proc. Natl. Acad. Sci. USA, 107, 4063-4068.
[Moor 2011] Moor, N.; Klipcan, L.; Safro, M.G. Bacterial and eukaryotic phenylalanyl-tRNA synthetases catalyze misaminoacylation of tRNAPhe with 3,4-dihydroxy-L-phenylalanine (2011), Chem. Biol., 18, 1221-1229.
[Kwon 2015] Kwon, I.; Lim, S.I. Tailoring the substrate specificity of yeast phenylalanyl-tRNA synthetase toward a phenylalanine analog using multiple-site-specific incorporation (2015), ACS Synth. Biol., 4, 634-643 .
[Hu 2015] Hu, Y.; Palmer, S.; Munoz, H.; Bullard, J. High throughput screen identifies natural product inhibitor of phenylalanyl-tRNA synthetase from Pseudomonas aeruginosa and Streptococcus pneumoniae (2015), Curr. Drug Discov. Technol., 11, 279-292 .
[Moghal 2016] Moghal, A.; Hwang, L.; Faull, K.; Ibba, M. Multiple quality control pathways limit non-protein amino acid use by yeast cytoplasmic phenylalanyl-tRNA synthetase (2016), J. Biol. Chem., 291, 15796-15805 .
[Kartvelishvili 2016] Kartvelishvili, E.; Peretz, M.; Tworowski, D.; Moor, N.; Safro, M. Chimeric human mitochondrial PheRS exhibits editing activity to discriminate nonprotein amino acids (2016), Protein Sci., 25, 618-626 .
[Kartvelishvili 2017] Kartvelishvili, E.; Tworowski, D.; Vernon, H.; Moor, N.; Wang, J.; Wong, L.J.; Chrzanowska-Lightowlers, Z.; Safro, M. Kinetic and structural changes in HsmtPheRS, induced by pathogenic mutations in human FARS2 (2017), Protein Sci., 26, 1505-1516 .